Relations of Homo sapiens LAMTOR3 in Comparative Toxicogenomics Database, through Pathway Commons

LAMTOR3 is affected by 2-methylcholine [PMID 21179406]; 4,4'-sulfonyldiphenol [PMID 34186270]; Copper [PMID 20971185, 24690739, 30911355]; Glyphosate [PMID 31295307]; Lactic Acid [PMID 30851411]; N(alpha)-methyl-L-tryptophan [PMID 31054353]; Resveratrol [PMID 23557933]; acrylamide [PMID 32763439]; all-trans-retinoic acid [PMID 33167477]; cadmium atom [PMID 35301059]; chelator [PMID 30911355]; cisplatin [PMID 27514524]; copper(II) sulfate [PMID 19549813]; cyclosporin A [PMID 20106945]; dicrotophos [PMID 28302478]; disulfiram [PMID 24690739]; doxorubicin [PMID 29803840]; ethyl methanesulfonate [PMID 23649840]; formaldehyde [PMID 23649840]; ivermectin [PMID 32959892]; methyl methanesulfonate [PMID 23649840]; methylmercury chloride [PMID 28001369]; ozone [PMID 35430440]; phenobarbital [PMID 19159669]; potassium chromate [PMID 22714537].
LAMTOR3 is affected by quercetin [PMID 27514524]; sunitinib [PMID 31533062]; temozolomide [PMID 31758290]; valproic acid [PMID 23179753, 25979313, 29154799].